EGLN1: pathway-derived functional interactions
Reactome functional interaction network. Organism: Homo sapiens.

- EGLN1 acts on [activation, catalysis, same complex, shared input] EPAS1.
- EGLN1 acts on [catalysis, same complex, shared input] HIF3A, RPS27A, UBA52, UBB, UBC.
- EGLN1 acts on [catalysis, shared input] UBE2D1, UBE2D2, UBE2D3.
- EGLN1 acts on and is acted on by [activation, catalysis, expression control, same complex, shared input] HIF1A.
- EGLN1 is acted on by [catalysis] ADRM1, PSMA1, PSMA2, PSMA3, PSMA4, PSMA5, PSMA6, PSMA7, PSMB1, PSMB2, PSMB3, PSMB4, PSMB5, PSMB6, PSMB7, PSMC1, PSMC2, PSMC3, PSMC4, PSMC5, PSMC6, PSMD1, PSMD11, PSMD12, PSMD13, PSMD14, PSMD2, PSMD3, PSMD6, PSMD7, PSMD8, SEM1.
- EGLN1 is acted on by [expression control] FOXA2.
- EGLN1 is functionally linked, without direction, to [same complex] CUL2, ELOB, ELOC, LIMD1, OS9, RBX1, VHL.